Possible Homo sapiens genes, matched automatically to the figure's text: TYK2, IRF3, TRAF3, IFNAR1, IFNAR2

Caption: Detection of WNV and activation of IFN-α/β genes and ISG according to the 2-step model. Infection by WNV produces dsRNA intermediates in the cytosol that are detected as non-self by the host. RIG-I acts as the main sensor for WNV during the early steps of infection. RIG-I activation promotes interaction with IPS-1 that leads to the recruitment of TRAF3, TBK1 and IKKε, which phosphorylate and activate IRF-3. Very small amounts of constitutively produced IRF-7 may be activated via this pathway. IRF-3 then translocates into the nucleus, binds the IFN-β gene promoter and promotes transcription and translation. Secretion of IFN-β by the infected cells results in paracrine type I IFN signaling through the IFNAR receptor. Activation of IFNAR induces phosphorylation of JAK1 and Tyk2, which can promote the formation of the heterotrimer IFN-stimulated gene factor-3 formed by STAT1, STAT2 and IRF-9. Ultimately, translocation into the nucleus of IFN-stimulated gene factor-3 induces hundreds of ISGs, including IRF-7. During late phases of infection, detection of WNV also relies on MDA5. Induction of the IFN-α and IFN-β genes then occurs mainly via the transcriptional activity of IRF-7. Detection of WNV during the late phase may also involve PKR, which induces the IFN-α and IFN-β genes via an unknown mechanism (potentially via NF- κβ activation and/or TRAF3, TBK1 and IKKε recruitment). In MΦ and mDC, IFN-β is induced at least partially through IPS-1-dependent yet IRF-3 and IRF-7-independent pathways. In MΦ, IRF-3 regulates the basal expression of host defense genes as described in the text. X = Sites in the recognition and signaling cascade at which WNV has developed specific mechanisms to counteract IFN. These are described in detail in the text.
Paper: Measure and Countermeasure: Type I IFN (IFN-α/β) Antiviral Response against West Nile Virus. Stephane Daffis, et al. J Innate Immun. 2009 Aug;1(5):435-445. PMC2920482, Fig. 1
Pathway figure: Detection of WNV and activation of IFNA/B genes and ISG according to the 2-step model
